(Gal)2 (Xyl)1 (P)1 (Ser)1
KEGG glycan G12330

[Properties]
Mass: 536.4 (Ser)
Composition: (Gal)2 (Xyl)1 (P)1 (Ser)1

[Cross-references]
CCSD
GlyTouCan: G31757OG
JCGGDB: JCGG-STR000449
